# Fructose-bisphosphate aldolase (UniProt A8K430, HMDBP10664)

Organism: Homo sapiens
Type: enzyme
General function: Involved in fructose-bisphosphate aldolase activity
Specific function: D-fructose 1,6-bisphosphate = glycerone phosphate + D-glyceraldehyde 3-phosphate
Domains: Glycolytic (PF00274)

## Associated metabolites
Fructose 1,6-bisphosphate

## Gene Ontology
Function: aldehyde-lyase activity; fructose-bisphosphate aldolase activity; carbon-carbon lyase activity; lyase activity; catalytic activity
Process: glycolysis; glucose catabolic process; glucose metabolic process; hexose metabolic process; monosaccharide metabolic process; alcohol metabolic process; small molecule metabolic process; metabolic process